Mechanisms supporting BRAF inhibitor resistance in melanoma
Diverse Mechanisms of BRAF Inhibitor Resistance in Melanoma Identified in Clinical and Preclinical Studies. Stephen A. Luebker, et al. Front Oncol. 2019;9:268. PMC6478763, F1

Mechanisms supporting BRAF inhibitor resistance in melanoma. Receptor tyrosine kinases (RTK) include AXL receptor tyrosine kinase (AXL), epidermal growth factor receptor (EGFR), fibroblast growth factor receptor 1 (FGFR1), fibroblast growth factor receptor 3 (FGFR3), platelet-derived growth factor receptor beta (PDGFRB), MET proto-oncogene receptor tyrosine kinase (MET), and KIT proto-oncogene receptor tyrosine kinase (KIT). Growth factors (GF) correspond to the specific receptor tyrosine kinase. The MAPK/Erk pathway includes the Ras GTPases (N/K/HRAS), Serine/threonine-protein kinase B-raf (BRAF), RAF proto-oncogene serine/threonine-protein kinase (CRAF), mitogen-activated and extracellular signal-regulated kinase kinase 1 or 2 (MEK1/2), extracellular signal-regulated kinase 1 or 2 (ERK1/2), cancer Osaka thyroid (COT), and dual specificity protein phosphatase 4 (DUSP4). The PI3K/Akt pathway includes phosphatidylinositol-4,5-bisphosphate 3-kinase catalytic subunit alpha (PIK3CA), phosphatidylinositol 3-kinase regulatory subunit 1 or 2 (PIK3R1/2), phosphatidylinositol 4,5-bisphosphate (PIP2), phosphatidylinositol 3,4,5-trisphosphate (PIP3), phosphatase and tensin homolog (PTEN), AKT serine/threonine kinase 1 or 2 (AKT1/2), mammalian target of rapamycin complex 1 (mTORC1). Src signaling factors include SRC proto-oncogene non-receptor tyrosine kinase (SRC) and focal adhesion kinase 1 (FAK1). Transcription factors include signal transducer and activator of transcription 3 (STAT3), TEA domain transcription factor protein family (TEAD), activator protein 1 complex (AP-1), Jun proto-oncogene AP-1 transcription factor subunit (JUN), SRY-box 10 (SOX10), melanocyte inducing transcription factor (MITF), cyclic AMP responsive element binding protein family (CREB), FOS like 1 AP-1 transcription factor subunit (FOSL1), GLI family zinc finger 1 or 2 (GLI1/2), transforming growth factor beta (TGFβ), SMAD family member 3 (SMAD3). Cell cycle regulators included cyclin D1 (CCND1), cyclin dependent kinase 4 or 6 (CDK4/6). Non-canonical Wnt signaling mediators include receptor like tyrosine kinase (RYK), frizzled class receptor 7 (FZD7), and Wnt family member 5A (WNT5A).

Automatic matches of the figure's words to Homo sapiens gene names (unchecked): FZD7, RYK, NRAS, KRAS, HRAS, SRC, BRAF, AKT1, AKT3, DUSP4, MITF, CCND1, SOX10, FOSL1, JUN, STAT3, SMAD3, PIK3CA, PIK3R1
